nitrate reductase (cytochrome)
Rhea reaction RHEA:12909

Enzyme classification: EC 1.9.6.1, nitrate reductase (cytochrome)
Equation: 2 Fe(II)-[cytochrome] + nitrate + 2 H(+) = 2 Fe(III)-[cytochrome] + nitrite + H2O
Left side:
- 2 x Fe(II)-[cytochrome]: GENERIC:11778; reactive part Fe(2+) (CHEBI:29033)
- 2 x H(+) [hydron]: CHEBI:15378; formula H, charge 1; SMILES [H+]
- nitrate: CHEBI:17632; formula NO3, charge -1; SMILES O=[N+]([O-])[O-]
Right side:
- 2 x Fe(III)-[cytochrome]: GENERIC:11777; reactive part Fe(3+) (CHEBI:29034)
- nitrite: CHEBI:16301; formula NO2, charge -1; SMILES O=N[O-]
- H2O [water]: CHEBI:15377; formula H2O, charge 0; SMILES O
Reaction SMILES (left to right): [Fe+2].[Fe+2].O=[N+]([O-])[O-].[H+].[H+]>>[Fe+3].[Fe+3].O=N[O-].[H]O[H]
Status: approved, chemically balanced.
Gene Ontology function: GO:0050140 nitrate reductase (cytochrome) activity
Cross-references: KEGG R03071
Specific form of: nitrite + A + H2O = nitrate + AH2 (RHEA:21068)

Enzymes curated in Swiss-Prot (137 proteins, 136 organisms):
- Cereibacter sphaeroides (strain ATCC 17023 / DSM 158 / JCM 6121 / CCUG 31486 / LMG 2827 / NBRC 12203 / NCIMB 8253 / ATH 2.4.1.) (Rhodobacter sphaeroides): napA, Periplasmic nitrate reductase (Q53176; experimental; PMID:14528294)
- Cupriavidus necator (strain ATCC 17699 / DSM 428 / KCTC 22496 / NCIMB 10442 / H16 / Stanier 337) (Ralstonia eutropha): napA, Periplasmic nitrate reductase (P39185; experimental; PMID:8376334)
- Desulfovibrio desulfuricans (strain ATCC 27774 / DSM 6949 / MB): napA, Periplasmic nitrate reductase (P81186; experimental; PMID:16887508, PMID:9367852)
- Escherichia coli (strain K12): napA, Periplasmic nitrate reductase (P33937; experimental; PMID:17130127)
- Actinobacillus pleuropneumoniae serotype 3 (strain JL03): napA, Periplasmic nitrate reductase (B0BR28; by sequence model)
- Actinobacillus pleuropneumoniae serotype 5b (strain L20): napA, Periplasmic nitrate reductase (A3N277; by sequence model)
- Actinobacillus pleuropneumoniae serotype 7 (strain AP76): napA, Periplasmic nitrate reductase (B3H2D1; by sequence model)
- Actinobacillus succinogenes (strain ATCC 55618 / DSM 22257 / CCUG 43843 / 130Z): napA, Periplasmic nitrate reductase (A6VQY7; by sequence model)
- Aeromonas hydrophila subsp. hydrophila (strain ATCC 7966 / DSM 30187 / BCRC 13018 / CCUG 14551 / JCM 1027 / KCTC 2358 / NCIMB 9240 / NCTC 8049): napA, Periplasmic nitrate reductase (A0KIM1; by sequence model)
- Aeromonas salmonicida (strain A449): napA, Periplasmic nitrate reductase (A4SPG7; by sequence model)
- Aggregatibacter actinomycetemcomitans (Actinobacillus actinomycetemcomitans) (Haemophilus actinomycetemcomitans): napA, Periplasmic nitrate reductase (Q8VL02; by sequence model)
- Agrobacterium fabrum (strain C58 / ATCC 33970) (Agrobacterium tumefaciens (strain C58)): napA, Periplasmic nitrate reductase (Q8U7P1; by sequence model)
- Aliivibrio fischeri (strain ATCC 700601 / ES114) (Vibrio fischeri): napA, Periplasmic nitrate reductase (Q5E3J6; by sequence model)
- Aliivibrio fischeri (strain MJ11) (Vibrio fischeri): napA, Periplasmic nitrate reductase (B5FGW1; by sequence model)
- Bordetella bronchiseptica (strain ATCC BAA-588 / NCTC 13252 / RB50) (Alcaligenes bronchisepticus): napA, Periplasmic nitrate reductase (Q7WIQ1; by sequence model)
- Bordetella parapertussis (strain 12822 / ATCC BAA-587 / NCTC 13253): napA, Periplasmic nitrate reductase (Q7W733; by sequence model)
- Bordetella petrii (strain ATCC BAA-461 / DSM 12804 / CCUG 43448 / CIP 107267 / Se-1111R): napA, Periplasmic nitrate reductase (A9I7M5; by sequence model)
- Bradyrhizobium diazoefficiens (strain JCM 10833 / BCRC 13528 / IAM 13628 / NBRC 14792 / USDA 110): napA, Periplasmic nitrate reductase (Q89EN5; by sequence model)
- Bradyrhizobium sp. (strain BTAi1 / ATCC BAA-1182): napA, Periplasmic nitrate reductase (A5ED21; by sequence model)
- Bradyrhizobium sp. (strain ORS 278): napA, Periplasmic nitrate reductase (A4Z0A1; by sequence model)
- Campylobacter concisus (strain 13826): napA, Periplasmic nitrate reductase (A7ZCK4; by sequence model)
- Campylobacter curvus (strain 525.92): napA, Periplasmic nitrate reductase (A7GZP5; by sequence model)
- Campylobacter fetus subsp. fetus (strain 82-40): napA, Periplasmic nitrate reductase (A0RQ36; by sequence model)
- Campylobacter hominis (strain ATCC BAA-381 / DSM 21671 / CCUG 45161 / LMG 19568 / NCTC 13146 / CH001A): napA, Periplasmic nitrate reductase (A7I3Y7; by sequence model)
- Campylobacter jejuni (strain RM1221): napA, Periplasmic nitrate reductase (Q5HV12; by sequence model)
- Campylobacter jejuni subsp. jejuni serotype O:2 (strain ATCC 700819 / NCTC 11168): napA, Periplasmic nitrate reductase (Q9PPD9; by sequence model)
- Campylobacter jejuni subsp. jejuni serotype O:23/36 (strain 81-176): napA, Periplasmic nitrate reductase (A1VZC8; by sequence model)
- Campylobacter jejuni subsp. jejuni serotype O:6 (strain 81116 / NCTC 11828): napA, Periplasmic nitrate reductase (A8FLJ3; by sequence model)
- Campylobacter lari (strain RM2100 / D67 / ATCC BAA-1060): napA, Periplasmic nitrate reductase (B9KCQ2; by sequence model)
- Citrobacter koseri (strain ATCC BAA-895 / CDC 4225-83 / SGSC4696): napA, Periplasmic nitrate reductase (A8AE11; by sequence model)
- Colwellia psychrerythraea (strain 34H / ATCC BAA-681) (Vibrio psychroerythus): napA, Periplasmic nitrate reductase (Q487G4; by sequence model)
- Cupriavidus pinatubonensis (strain JMP 134 / LMG 1197) (Cupriavidus necator (strain JMP 134)): napA, Periplasmic nitrate reductase (Q46RX3; by sequence model)
- Cupriavidus taiwanensis (strain DSM 17343 / BCRC 17206 / CCUG 44338 / CIP 107171 / LMG 19424 / R1) (Ralstonia taiwanensis (strain LMG 19424)): napA, Periplasmic nitrate reductase (B3R8B4; by sequence model)
- Dechloromonas aromatica (strain RCB): napA, Periplasmic nitrate reductase (Q47A87; by sequence model)
- Dinoroseobacter shibae (strain DSM 16493 / NCIMB 14021 / DFL 12): napA, Periplasmic nitrate reductase (A8LLY9; by sequence model)
- Ectopseudomonas mendocina (strain ymp) (Pseudomonas mendocina): napA, Periplasmic nitrate reductase (A4XWM0; by sequence model)
- Edwardsiella ictaluri (strain 93-146): napA, Periplasmic nitrate reductase (C5B7B9; by sequence model)
- Escherichia coli (strain 55989 / EAEC): napA, Periplasmic nitrate reductase (B7LAM9; by sequence model)
- Escherichia coli (strain ATCC 8739 / DSM 1576 / NBRC 3972 / NCIMB 8545 / WDCM 00012 / Crooks): napA, Periplasmic nitrate reductase (B1IY66; by sequence model)
- Escherichia coli (strain K12 / DH10B): napA, Periplasmic nitrate reductase (B1X8A2; by sequence model)
- Escherichia coli (strain K12 / MC4100 / BW2952): napA, Periplasmic nitrate reductase (C4ZU48; by sequence model)
- Escherichia coli (strain SE11): napA, Periplasmic nitrate reductase (B6I1A4; by sequence model)
- Escherichia coli (strain SMS-3-5 / SECEC): napA, Periplasmic nitrate reductase (B1LKV2; by sequence model)
- Escherichia coli (strain UTI89 / UPEC): napA, Periplasmic nitrate reductase (Q1R9L3; by sequence model)
- Escherichia coli O127:H6 (strain E2348/69 / EPEC): napA, Periplasmic nitrate reductase (B7UFL9; by sequence model)
- Escherichia coli O139:H28 (strain E24377A / ETEC): napA, Periplasmic nitrate reductase (A7ZP28; by sequence model)
- Escherichia coli O157:H7: napA, Periplasmic nitrate reductase (Q8XE47; by sequence model)
- Escherichia coli O157:H7 (strain EC4115 / EHEC): napA, Periplasmic nitrate reductase (B5YWZ7; by sequence model)
- Escherichia coli O17:K52:H18 (strain UMN026 / ExPEC): napA, Periplasmic nitrate reductase (B7N5G7; by sequence model)
- Escherichia coli O1:K1 / APEC: napA, Periplasmic nitrate reductase (A1AD59; by sequence model)
- Escherichia coli O45:K1 (strain S88 / ExPEC): napA, Periplasmic nitrate reductase (B7MFB8; by sequence model)
- Escherichia coli O6:H1 (strain CFT073 / ATCC 700928 / UPEC): napA, Periplasmic nitrate reductase (Q8CVW4; by sequence model)
- Escherichia coli O6:K15:H31 (strain 536 / UPEC): napA, Periplasmic nitrate reductase (Q0TFN6; by sequence model)
- Escherichia coli O7:K1 (strain IAI39 / ExPEC): napA, Periplasmic nitrate reductase (B7NN18; by sequence model)
- Escherichia coli O8 (strain IAI1): napA, Periplasmic nitrate reductase (B7M5P6; by sequence model)
- Escherichia coli O81 (strain ED1a): napA, Periplasmic nitrate reductase (B7MXN6; by sequence model)
- Escherichia coli O9:H4 (strain HS): napA, Periplasmic nitrate reductase (A8A268; by sequence model)
- Escherichia fergusonii (strain ATCC 35469 / DSM 13698 / CCUG 18766 / IAM 14443 / JCM 21226 / LMG 7866 / NBRC 102419 / NCTC 12128 / CDC 0568-73): napA, Periplasmic nitrate reductase (B7LJU7; by sequence model)
- Glaesserella parasuis serovar 5 (strain SH0165) (Haemophilus parasuis): napA, Periplasmic nitrate reductase (B8F7K2; by sequence model)
- Haemophilus ducreyi (strain 35000HP / ATCC 700724): napA, Periplasmic nitrate reductase (Q7VPJ7; by sequence model)
- Haemophilus influenzae (strain 86-028NP): napA, Periplasmic nitrate reductase (Q4QNJ6; by sequence model)
- Haemophilus influenzae (strain PittEE): napA, Periplasmic nitrate reductase (A5UAE1; by sequence model)
- Hahella chejuensis (strain KCTC 2396): napA, Periplasmic nitrate reductase (Q2SGV7; by sequence model)
- Helicobacter hepaticus (strain ATCC 51449 / 3B1): napA, Periplasmic nitrate reductase (Q7VJT5; by sequence model)
- Histophilus somni (strain 129Pt) (Haemophilus somnus): napA, Periplasmic nitrate reductase (Q0I5G9; by sequence model)
- Histophilus somni (strain 2336) (Haemophilus somnus): napA, Periplasmic nitrate reductase (B0URQ3; by sequence model)
- Laribacter hongkongensis (strain HLHK9): napA, Periplasmic nitrate reductase (C1D9G3; by sequence model)
- Leptothrix cholodnii (strain ATCC 51168 / LMG 8142 / SP-6) (Leptothrix discophora (strain SP-6)): napA, Periplasmic nitrate reductase (B1Y6A6; by sequence model)
- Mannheimia succiniciproducens (strain KCTC 0769BP / MBEL55E): napA, Periplasmic nitrate reductase (Q65Q72; by sequence model)
- Methylobacterium sp. (strain 4-46): napA, Periplasmic nitrate reductase (B0UCB6; by sequence model)
- Nautilia profundicola (strain ATCC BAA-1463 / DSM 18972 / AmH): napA, Periplasmic nitrate reductase (B9L8L4; by sequence model)
- Nitratiruptor sp. (strain SB155-2): napA, Periplasmic nitrate reductase (A6Q604; by sequence model)
- Paraburkholderia xenovorans (strain LB400): napA, Periplasmic nitrate reductase (Q13I15; by sequence model)
- Paracoccus pantotrophus (Thiosphaera pantotropha): napA, Periplasmic nitrate reductase (Q56350; by sequence model)
- Paramagnetospirillum magneticum (strain ATCC 700264 / AMB-1) (Magnetospirillum magneticum): napA, Periplasmic nitrate reductase (Q2W3T1; by sequence model)
- Paramagnetospirillum magnetotacticum (Aquaspirillum magnetotacticum): napA, Periplasmic nitrate reductase (Q93HX3; by sequence model)
- Pasteurella multocida (strain Pm70): napA, Periplasmic nitrate reductase (Q9CKL8; by sequence model)
- Pectobacterium atrosepticum (strain SCRI 1043 / ATCC BAA-672) (Erwinia carotovora subsp. atroseptica): napA, Periplasmic nitrate reductase (Q6D5Z2; by sequence model)
- Pectobacterium carotovorum subsp. carotovorum (strain PC1): napA, Periplasmic nitrate reductase (C6DK59; by sequence model)
- Photobacterium profundum (strain SS9): napA2, Periplasmic nitrate reductase 2 (Q6LQJ3; by sequence model); napA1, Periplasmic nitrate reductase 1 (Q6LTV9; by sequence model)
- Pseudomonas aeruginosa (strain ATCC 15692 / DSM 22644 / CIP 104116 / JCM 14847 / LMG 12228 / 1C / PRS 101 / PAO1): napA, Periplasmic nitrate reductase (Q9I4G3; by sequence model)
- Pseudomonas aeruginosa (strain LESB58): napA, Periplasmic nitrate reductase (B7UX15; by sequence model)
- Pseudomonas aeruginosa (strain UCBPP-PA14): napA, Periplasmic nitrate reductase (Q02IZ4; by sequence model)
- Pseudomonas paraeruginosa (strain DSM 24068 / PA7) (Pseudomonas aeruginosa (strain PA7)): napA, Periplasmic nitrate reductase (A6V924; by sequence model)
- Psychromonas ingrahamii (strain DSM 17664 / CCUG 51855 / 37): napA, Periplasmic nitrate reductase (A1SWQ0; by sequence model)
- Ralstonia pickettii (strain 12J): napA, Periplasmic nitrate reductase (B2UBL7; by sequence model)
- Rhizobium meliloti (strain 1021) (Ensifer meliloti) (Sinorhizobium meliloti): napA, Periplasmic nitrate reductase (Q92Z36; by sequence model)
- Rhodopseudomonas palustris (strain BisB18): napA, Periplasmic nitrate reductase (Q21AR4; by sequence model)
- Saccharophagus degradans (strain 2-40 / ATCC 43961 / DSM 17024): napA, Periplasmic nitrate reductase (Q21PN1; by sequence model)
- Salmonella agona (strain SL483): napA, Periplasmic nitrate reductase (B5EYU5; by sequence model)
- Salmonella arizonae (strain ATCC BAA-731 / CDC346-86 / RSK2980): napA, Periplasmic nitrate reductase (A9MJZ6; by sequence model)
- Salmonella choleraesuis (strain SC-B67): napA, Periplasmic nitrate reductase (Q57M92; by sequence model)
- Salmonella dublin (strain CT_02021853): napA, Periplasmic nitrate reductase (B5FNQ2; by sequence model)
- Salmonella enteritidis PT4 (strain P125109): napA, Periplasmic nitrate reductase (B5R233; by sequence model)
- Salmonella gallinarum (strain 287/91 / NCTC 13346): napA, Periplasmic nitrate reductase (B5RC85; by sequence model)
- Salmonella heidelberg (strain SL476): napA, Periplasmic nitrate reductase (B4TAT3; by sequence model)
- Salmonella newport (strain SL254): napA, Periplasmic nitrate reductase (B4SYT3; by sequence model)
- Salmonella paratyphi A (strain AKU_12601): napA, Periplasmic nitrate reductase (B5BDZ4; by sequence model)
- Salmonella paratyphi A (strain ATCC 9150 / SARB42): napA, Periplasmic nitrate reductase (Q5PI61; by sequence model)
- Salmonella paratyphi B (strain ATCC BAA-1250 / SPB7): napA, Periplasmic nitrate reductase (A9N5G2; by sequence model)
- Salmonella paratyphi C (strain RKS4594): napA, Periplasmic nitrate reductase (C0Q0P2; by sequence model)
- Salmonella schwarzengrund (strain CVM19633): napA, Periplasmic nitrate reductase (B4TPE6; by sequence model)
- Salmonella typhi: napA, Periplasmic nitrate reductase (Q8Z570; by sequence model)
- Salmonella typhimurium (strain LT2 / SGSC1412 / ATCC 700720): napA, Periplasmic nitrate reductase (Q8ZNH6; by sequence model)
- Serratia proteamaculans (strain 568): napA, Periplasmic nitrate reductase (A8GHJ4; by sequence model)
- Shewanella denitrificans (strain OS217 / ATCC BAA-1090 / DSM 15013): napA, Periplasmic nitrate reductase (Q12P44; by sequence model)
- Shewanella halifaxensis (strain HAW-EB4): napA, Periplasmic nitrate reductase (B0TSW5; by sequence model)
- Shewanella oneidensis (strain ATCC 700550 / JCM 31522 / CIP 106686 / LMG 19005 / NCIMB 14063 / MR-1): napA, Periplasmic nitrate reductase (Q8EIJ1; by sequence model)
- Shigella boydii serotype 18 (strain CDC 3083-94 / BS512): napA, Periplasmic nitrate reductase (B2TV30; by sequence model)
- Shigella boydii serotype 4 (strain Sb227): napA, Periplasmic nitrate reductase (Q31Z29; by sequence model)
- Shigella dysenteriae serotype 1 (strain Sd197): napA, Periplasmic nitrate reductase (Q32I06; by sequence model)
- Shigella flexneri: napA, Periplasmic nitrate reductase (Q83QV0; by sequence model)
- Shigella flexneri serotype 5b (strain 8401): napA, Periplasmic nitrate reductase (Q0T2R8; by sequence model)
- Shigella sonnei (strain Ss046): napA, Periplasmic nitrate reductase (Q3Z001; by sequence model)
- Stutzerimonas stutzeri (Pseudomonas stutzeri): napA, Periplasmic nitrate reductase (Q3HS05; by sequence model)
- Stutzerimonas stutzeri (strain A1501) (Pseudomonas stutzeri): napA, Periplasmic nitrate reductase (A4VJ11; by sequence model)
- Symbiobacterium thermophilum (strain DSM 24528 / JCM 14929 / IAM 14863 / T): napA, Nitrate reductase (Q67QZ1; by sequence model)
- Vibrio atlanticus (strain LGP32) (Vibrio splendidus (strain Mel32)): napA, Periplasmic nitrate reductase (B7VRL0; by sequence model)
- Vibrio campbellii (strain ATCC BAA-1116): napA, Periplasmic nitrate reductase (A7N7J3; by sequence model)
- Vibrio cholerae serotype O1 (strain ATCC 39315 / El Tor Inaba N16961): napA, Periplasmic nitrate reductase (Q9KLR4; by sequence model)
- Vibrio cholerae serotype O1 (strain ATCC 39541 / Classical Ogawa 395 / O395): napA, Periplasmic nitrate reductase (A5EZX9; by sequence model)
- Vibrio cholerae serotype O1 (strain M66-2): napA, Periplasmic nitrate reductase (C3LVU3; by sequence model)
- Vibrio parahaemolyticus serotype O3:K6 (strain RIMD 2210633): napA, Periplasmic nitrate reductase (Q87GW6; by sequence model)
- Vibrio vulnificus (strain CMCP6): napA, Periplasmic nitrate reductase (Q8D623; by sequence model)
- Vibrio vulnificus (strain YJ016): napA, Periplasmic nitrate reductase (Q7MD44; by sequence model)
- Wolinella succinogenes (strain ATCC 29543 / DSM 1740 / CCUG 13145 / JCM 31913 / LMG 7466 / NCTC 11488 / FDC 602W) (Vibrio succinogenes): napA, Periplasmic nitrate reductase (Q7M962; by sequence model)
- Yersinia enterocolitica serotype O:8 / biotype 1B (strain NCTC 13174 / 8081): napA, Periplasmic nitrate reductase (A1JL26; by sequence model)
- Yersinia pestis: napA, Periplasmic nitrate reductase (Q8ZCF3; by sequence model)
- Yersinia pestis (strain Pestoides F): napA, Periplasmic nitrate reductase (A4TMK8; by sequence model)
- Yersinia pestis bv. Antiqua (strain Angola): napA, Periplasmic nitrate reductase (A9QZL3; by sequence model)
- Yersinia pestis bv. Antiqua (strain Antiqua): napA, Periplasmic nitrate reductase (Q1C5S8; by sequence model)
- Yersinia pestis bv. Antiqua (strain Nepal516): napA, Periplasmic nitrate reductase (Q1CK03; by sequence model)
- Yersinia pseudotuberculosis serotype I (strain IP32953): napA, Periplasmic nitrate reductase (Q668I0; by sequence model)
- Yersinia pseudotuberculosis serotype IB (strain PB1/+): napA, Periplasmic nitrate reductase (B2K970; by sequence model)
- Yersinia pseudotuberculosis serotype O:1b (strain IP 31758): napA, Periplasmic nitrate reductase (A7FG75; by sequence model)
- Yersinia pseudotuberculosis serotype O:3 (strain YPIII): napA, Periplasmic nitrate reductase (B1JSJ0; by sequence model)

Literature: PMID:13412117
